RGS17 (Homo sapiens): relations recorded in INOH
The pairs below are inferred automatically from reactions and complexes. Any citations are for those, not for the pair itself. Where INOH names a whole class, such as kinases, every member is listed, tested or not.

RGS17 is in a complex with GNAI1 [PMID 14762218]; GNAI2 [PMID 14762218]; GNAQ [PMID 14762218]; GNAS [PMID 14762218].